RLN3 (Homo sapiens): relations recorded in Comparative Toxicogenomics Database

RLN3 is affected by Resveratrol [PMID 23557933]; benzo[a]pyrene [PMID 27901495]; bisphenol A [PMID 31601247]; fulvestrant [PMID 31601247].